Caption: Biosynthetic pathway of the carotenoid production in yeasts, adapted from Frengova & Beshkova [].
Paper: Biotechnological Production of Carotenoids Using Low Cost-Substrates Is Influenced by Cultivation Parameters: A Review. Willen Silva Igreja, et al. Int J Mol Sci. 2021 Aug;22(16):8819. PMC8396175, F3
Pathway figure: Biotechnological Production of Carotenoids Using Low Cost-Substrates Is Influenced by Cultivation Parameters: A Review
